Curated chemical-gene interactions, Comparative Toxicogenomics Database
Organism: Homo sapiens

Interactions in context:
- PPA1 protein results in increased hydrolysis of the compound (PMID 10733883)

Compound: sodium phosphate (MeSH C018279)
